Automatic matches of the figure's words to Homo sapiens gene names (unchecked): MMP21, MMP10, ANGPTL4

Caption: TGF-β mediates metastasis. TGF-β produced by cancer cells can alter the bone microenvironment by inducing the expression of osteolytic factors like PTHrP and IL11. The osteoclast bone resorption via RANKL production by osteoblasts results in more release of TGF-β, which in turn acts on tumor cells thereby creating a positive feedback loop called a “vicious cycle”. Chemokine receptor CXCL4 and angiogenesis inducer connective tissue growth factor (CTGF) are also key modulators induced by TGF-β in this process. Another important factor of this metastatic preference is the Wnt antagonist Dickkopf 1 (DKK1); cells that highly secrete DKK1 tend to metastasize to bone, while low DKK1-secreting tumor cells tend to metastasize to the lung. TGF-β leads to transcriptional upregulation of proangiogenic factors, including CTGF, matrix metalloprotease (MMP)2, MMP-9, and MMP10, or inhibition of TIMP to mediate the formation of new blood vessels. TGF-β inhibits the proliferation of T cells and B cells and inhibits the production of immune factors by B lymphocytes. In addition, TGF-β-induced angiopoietin-like 4 (ANGPTL4) via the SMAD signaling pathway is proangiogenic and can disrupt lung capillary walls and seed pulmonary metastases. Inhibitory signals are indicated with inhibitory red arrows; Stimulatory signals are indicated with green arrows.
Paper: TGF-β-Mediated Epithelial-Mesenchymal Transition and Cancer Metastasis. Yang Hao, et al. Int J Mol Sci. 2019 Jun;20(11):2767. PMC6600375, Figure 6
Pathway figure: TGFB mediates metastasis
